Organism: Homo sapiens

Regulation collected from pathway and interaction resources:
MAP3K14 (Mitogen-activated protein kinase kinase kinase 14) acts on [this gene product] [PhosphoPoint, SPIKE; PMID 14743216, 17145710]
CREBBP (Histone lysine acetyltransferase CREBBP) inhibits [this gene product] [SIGNOR; PMID 28790157]
DDX1 (ATP-dependent RNA helicase DDX1) activates [this gene product] [SIGNOR; PMID 21703541]
SIRT7 (NAD-dependent protein deacetylase sirtuin-7) activates [this gene product] [SIGNOR; PMID 28790157]
Signalling regulators without a cited paper, each acts on [this gene product]: ATM [SPIKE]
JUN (Transcription factor Jun) induces transcription of [this gene product] [TRRUST, DoRothEA confidence D; PMID 22550165]
Acetylation at Lys18 by CREBBP [SIGNOR; PMID 28790157]
Deacetylation at Lys18 by SIRT7 [SIGNOR; PMID 28790157]
Acetylation at Lys137 by CREBBP [SIGNOR; PMID 28790157]
Deacetylation at Lys137 by SIRT7 [SIGNOR; PMID 28790157]
Acetylation at Lys600 by CREBBP [SIGNOR; PMID 28790157]
Deacetylation at Lys600 by SIRT7 [SIGNOR; PMID 28790157]
Binding partners, no direction known: HNRNPC [IntAct, SPIKE; PMID 30021884, 17145710]; KPNA3 [HINT, IntAct; PMID 33961781, 35271311, 25416956]; LARP7 [HINT, IntAct; PMID 25470060, 33961781, 35271311]; LYAR [HINT, SPIKE; PMID 17353931, 33961781]; RPS3A [HINT, SPIKE; PMID 33961781, 35271311, 17353931]; SRPK2 [HINT, IntAct, Lit-BM-17; PMID 23602568, 33961781, 26167880]; TOP1 [HINT, SPIKE; PMID 15848144, 35271311, 17145710]

Intercellular roles and location: intracellular
SIGNOR pathways: COVID-19 Causal Network; Innate Immune Response; SARS-CoV INNATE RESPONSE TO dsRNA
NetPath pathways: Tumor necrosis factor (TNF) alpha

Target: DDX21
Identifier: Q9NR30
Protein name: Nucleolar RNA helicase 2